Characterised fungal biosynthetic genes: arthripenoids (FunBGCs)

Organism: Nectria sp. Z14-w

Genes, in cluster order
- ntnH (AYO60868.1): polyketide synthase NtnH